SCFAs induce proliferation and strengthen oxidative defense
The Influence of Gut Microbiota on Oxidative Stress and the Immune System. Claudia Kunst, et al. Biomedicines. 2023 May;11(5). PMC10216031, F5

SCFAs induce proliferation and strengthen oxidative defense. SFCAs bind to FFARs and activate the RAS/RAF/MEK/ERK signaling pathway, inducing proliferation. Furthermore, stimulation of the FFAR receptor by SCFA butyrate shifts the AMP/ATP ratio and induces AMPK. Activated AMPK induces translocation of Nrf2 into the nucleus. In addition, inhibition of HDACs also increases Nrf2 synthesis. Thus, Nrf2-mediated activation of oxidative defense mechanisms occurs. SCFA: short- chain fatty acid; FFAR: free fatty acid receptor; RAS: rat sarcoma virus protein; RAF: rapidly accelerated fibrosarcoma protein; MEK: mitogen activated kinase; ERK: extracellular signal-regulated kinase; AMPK: AMP-activated protein kinase; HDAC: histone deacetylase; Nrf2: Nuclear Factor Erythroid 2-related Factor 2. The figure was created with BioRender.com (accessed on 1 May 2023)

Text mining of the figure suggests these Homo sapiens genes: KRAS, HRAS, NRAS, ZHX2, ARAF, BRAF, RAF1, MAP2K7, MAP2K1, MAP2K2, HDAC9, HDAC1, HDAC2, HDAC3, HDAC8, HDAC4, HDAC5, HDAC7, HDAC6, HDAC10, SIRT1, SIRT2, SIRT3, SIRT4, SIRT5, SIRT6, SIRT7, HDAC11, APRT, MFAP1, ATP8A2, PRKAA1, PRKAA2, PRKAB1, PRKAB2, PRKAG1, PRKAG2, PRKAG3, MAPK3, MAPK1, GABPA, NFE2L2
